RTK-PLCG-ITPR signaling pathway
KEGG network element N01641, Homo sapiens
Type: Reference

Definition:
GF -> RTK -> PLCG -> IP3 -> ITPR -> Ca2+(cyto)

Steps:
Step 1: GF (EGF, PDGFA, PDGFB, PDGFC, PDGFD, FGF1, FGF2, FGF3, FGF4, FGF17, FGF6, FGF7, FGF8, FGF9, FGF10, FGF16, FGF5, FGF18, FGF20, FGF22, FGF19, FGF21, FGF23, VEGFA, VEGFB, VEGFC, VEGFD, NGF, HGF, MST1, GDNF) activates RTK (EGFR, ERBB2, ERBB3, ERBB4, PDGFRA, PDGFRB, FGFR1, FGFR2, FGFR3, FGFR4, FLT1, FLT4, KDR, NTRK1, NTRK2, NTRK3, MET, MST1R, RET).
Step 2: RTK activates PLCG (PLCG1, PLCG2).
Step 3: PLCG leads to IP3 (D-myo-Inositol 1, 4, 5-trisphosphate).
Step 4: IP3 activates ITPR (ITPR1, ITPR2, ITPR3).
Step 5: ITPR leads to Ca2+(cyto) (Calcium cation).

Metabolites:
* D-myo-Inositol 1,4,5-trisphosphate (C01245)
* Calcium cation (C00076)

Genes:
* EGF; epidermal growth factor (GeneID 1950)
* PDGFA; platelet derived growth factor subunit A (GeneID 5154)
* PDGFB; platelet derived growth factor subunit B (GeneID 5155)
* PDGFC; platelet derived growth factor C (GeneID 56034)
* PDGFD; platelet derived growth factor D (GeneID 80310)
* FGF1; fibroblast growth factor 1 (GeneID 2246)
* FGF2; fibroblast growth factor 2 (GeneID 2247)
* FGF3; fibroblast growth factor 3 (GeneID 2248)
* FGF4; fibroblast growth factor 4 (GeneID 2249)
* FGF17; fibroblast growth factor 17 (GeneID 8822)
* FGF6; fibroblast growth factor 6 (GeneID 2251)
* FGF7; fibroblast growth factor 7 (GeneID 2252)
* FGF8; fibroblast growth factor 8 (GeneID 2253)
* FGF9; fibroblast growth factor 9 (GeneID 2254)
* FGF10; fibroblast growth factor 10 (GeneID 2255)
* FGF16; fibroblast growth factor 16 (GeneID 8823)
* FGF5; fibroblast growth factor 5 (GeneID 2250)
* FGF18; fibroblast growth factor 18 (GeneID 8817)
* FGF20; fibroblast growth factor 20 (GeneID 26281)
* FGF22; fibroblast growth factor 22 (GeneID 27006)
* FGF19; fibroblast growth factor 19 (GeneID 9965)
* FGF21; fibroblast growth factor 21 (GeneID 26291)
* FGF23; fibroblast growth factor 23 (GeneID 8074)
* VEGFA; vascular endothelial growth factor A (GeneID 7422)
* VEGFB; vascular endothelial growth factor B (GeneID 7423)
* VEGFC; vascular endothelial growth factor C (GeneID 7424)
* VEGFD; vascular endothelial growth factor D (GeneID 2277)
* NGF; nerve growth factor (GeneID 4803)
* HGF; hepatocyte growth factor (GeneID 3082)
* MST1; macrophage stimulating 1 (GeneID 4485)
* GDNF; glial cell derived neurotrophic factor (GeneID 2668)
* EGFR; epidermal growth factor receptor (GeneID 1956)
* ERBB2; erb-b2 receptor tyrosine kinase 2 (GeneID 2064)
* ERBB3; erb-b2 receptor tyrosine kinase 3 (GeneID 2065)
* ERBB4; erb-b2 receptor tyrosine kinase 4 (GeneID 2066)
* PDGFRA; platelet derived growth factor receptor alpha (GeneID 5156)
* PDGFRB; platelet derived growth factor receptor beta (GeneID 5159)
* FGFR1; fibroblast growth factor receptor 1 (GeneID 2260)
* FGFR2; fibroblast growth factor receptor 2 (GeneID 2263)
* FGFR3; fibroblast growth factor receptor 3 (GeneID 2261)
* FGFR4; fibroblast growth factor receptor 4 (GeneID 2264)
* FLT1; fms related receptor tyrosine kinase 1 (GeneID 2321)
* FLT4; fms related receptor tyrosine kinase 4 (GeneID 2324)
* KDR; kinase insert domain receptor (GeneID 3791)
* NTRK1; neurotrophic receptor tyrosine kinase 1 (GeneID 4914)
* NTRK2; neurotrophic receptor tyrosine kinase 2 (GeneID 4915)
* NTRK3; neurotrophic receptor tyrosine kinase 3 (GeneID 4916)
* MET; MET proto-oncogene, receptor tyrosine kinase (GeneID 4233)
* MST1R; macrophage stimulating 1 receptor (GeneID 4486)
* RET; ret proto-oncogene (GeneID 5979)
* PLCG1; phospholipase C gamma 1 (GeneID 5335)
* PLCG2; phospholipase C gamma 2 (GeneID 5336)
* ITPR1; inositol 1,4,5-trisphosphate receptor type 1 (GeneID 3708)
* ITPR2; inositol 1,4,5-trisphosphate receptor type 2 (GeneID 3709)
* ITPR3; inositol 1,4,5-trisphosphate receptor type 3 (GeneID 3710)

Network maps:
* Calcium signaling (nt06528)

Pathways:
* Calcium signaling pathway (hsa04020)

References:
* Prole DL and Taylor CW. Structure and Function of IP(3) Receptors. Cold Spring Harb Perspect Biol 11:cshperspect.a035063 (2019) doi:10.1101/cshperspect.a035063
